Exchange in Shigella boydii CDC 3083-94
Subsystem of iSbBS512_1146, a genome-scale metabolic model of Shigella boydii CDC 3083-94. It holds 7 reactions and 4 genes.

1. O-acetyl-L-serine sulfhydrylase, EC 2.5.1.47
   O-Acetyl-L-serine + Thiosulfate → Acetate + S-Sulfo-L-cysteine  (cytosol)
   Genes: cysM [SbBS512_E2793]

2. Glutathione peridoxase, EC 1.11.1.9
   2 Reduced glutathione + Hydrogen peroxide → Oxidized glutathione + 2 H2O  (cytosol)
   Genes: btuE [SbBS512_E1914]

3. 2-hydroxyhepta-2,4-diene-1,7-dioate isomerase
   2-Hydroxyhepta-2-4-dienedioate ⇌ 2-Oxohept-3-ene-1,7-dioate  (cytosol)
   Genes: hpaG [SbBS512_E4890]

4. Glycolate oxidase
   2-Demethylmenaquinone 8 + Glycolate → 2-Demethylmenaquinol 8 + Glyoxylate  (cytosol)

5. Glycolate oxidase
   Glycolate + Menaquinone 8 → Glyoxylate + Menaquinol 8  (cytosol)

6. Glycolate oxidase
   Glycolate + Ubiquinone-8 → Glyoxylate + Ubiquinol-8  (cytosol)

7. Agmatine/putrescine antiporter (periplasm)
   Agmatine [periplasm] + Putrescine [cytosol] ⇌ Agmatine [cytosol] + Putrescine [periplasm]
   Genes: pheP [SbBS512_E0470]

Genes: cysM, btuE, hpaG, pheP